A compound

[Properties]
Sequence: Gly Ile Gly Asp Pro Val Thr Cys Leu Lys Ser Gly Ala Ile Cys His Pro Val Phe Cys Pro Arg Arg Tyr Lys Gln Ile Gly Thr Cys Gly Leu Pro Gly Thr Lys Cys Cys Lys Lys Pro (Disulfide bridge: 8-37; 15-30; 20-38)
Type: Peptide
Organism: Homo sapiens

[Classification]
Bioactive peptides > Others > Microbicidal and cytotoxic peptide

Name of this compound: Defensin beta-2
KEGG compound C16060

[Cross-references]
PubChem: 47205370
ChEBI: 80282
NIKKAJI: J2.797.081H
